Curated chemical-gene interactions, Comparative Toxicogenomics Database
Organism: Homo sapiens

The compound results in decreased expression of protein:
- AGT, NPPA (PMID 8393685)

The compound results in increased expression of protein:
- IGFBP1 (PMID 9663927)
- REN (PMID 2550029)

The compound analog results in decreased activity of protein:
- ACE (PMID 22200082)

The compound affects the metabolism of protein:
- AGT (PMID 27649628)

The compound results in decreased expression of:
- BCL2 (PMID 10075388)

The compound results in decreased secretion of protein:
- EDN1 (PMID 19079593)

The compound affects the expression of mRNA:
- HLA-G (PMID 25811541)

Interactions in context:
- AGT gene alternative form affects the susceptibility to the compound (PMID 16685205)
- [the compound affects the metabolism of AGT protein] which results in decreased abundance of Angiotensin II (PMID 27649628)
- [the compound co-treated with chymostatin] affects the metabolism of AGT protein (PMID 27649628)
- [[the compound co-treated with chymostatin] affects the metabolism of AGT protein] which results in decreased abundance of Angiotensin II (PMID 27649628)
- [the compound co-treated with Thiorphan] affects the metabolism of AGT protein (PMID 27649628)
- [[the compound co-treated with Thiorphan] affects the metabolism of AGT protein] which results in decreased abundance of angiotensin I (1-7) (PMID 27649628)
- [the compound co-treated with Thiorphan co-treated with N-benzyloxycarbonylprolylprolinal] affects the metabolism of AGT protein (PMID 27649628)
- [[the compound co-treated with Thiorphan co-treated with N-benzyloxycarbonylprolylprolinal] affects the metabolism of AGT protein] which results in decreased abundance of angiotensin I (1-7) (PMID 27649628)

Effects on cell and tissue processes:
- the compound inhibits the reaction [Norepinephrine results in increased apoptotic process], in Pulmonary Alveoli, Epithelial Cells, Cell Line (PMID 11504689)
- the compound results in decreased glomerular filtration, in Cardiovascular System (PMID 3041097)
- Hydrochlorothiazide promotes the reaction [the compound results in decreased regulation of blood pressure], in Cardiovascular System (PMID 2442551, 7995312)
- Indomethacin inhibits the reaction [the compound results in decreased regulation of blood pressure], in Cardiovascular System (PMID 12011663)
- the compound inhibits the reaction [Oxygen deficiency results in increased regulation of blood pressure], in Cardiovascular System (PMID 8620717)
- the compound promotes the reaction [Hydrochlorothiazide results in decreased regulation of blood pressure], in Cardiovascular System (PMID 8552268)
- the compound results in decreased regulation of blood pressure, in Cardiovascular System (PMID 10535387, 12011663, 1321247)
- [Nifedipine co-treated with Spironolactone co-treated with the compound] results in decreased regulation of blood pressure, in Blood Vessels (PMID 8723367)
- the compound results in decreased regulation of organ growth, in Heart Ventricles (PMID 1334466, 16021438, 2550640)
- the compound inhibits the reaction [Oxygen deficiency results in increased vasoconstriction], in Blood Vessels (PMID 8620717)

Compound: Lisinopril (MeSH D017706)
